EC 4.2.3.222: phomopsene synthase

Class: Lyases (EC 4.-.-.-) > Carbon-oxygen lyases (EC 4.2.-.-) > Acting on phosphates (EC 4.2.3.-)
Reaction catalysed:
- (2E,6E,10E)-geranylgeranyl diphosphate = phomopsene + diphosphate
Rhea reactions: (2E,6E,10E)-geranylgeranyl diphosphate = phomopsene + diphosphate (RHEA:64856)
Comments:
- A diterpene synthase from the fungus Diaporthe amygdali.
- Phomopsene synthase has also been isolated from the bacteria Nocardia testacea, Nocardia rhamnosiphila, and Allokutzneria albata.
- The Allokutzneria albata enzyme also generates allokutznerene (EC 4.2.3.224) and traces of (-)-spiroviolene (EC 4.2.3.158).
Cofactors recorded on its proteins: Mg(2+) (1)
Pathways recorded on its proteins:
- Secondary metabolite biosynthesis; terpenoid biosynthesis (1)

Swiss-Prot proteins (1 in 1 organisms):
- Allokutzneria albata (Kibdelosporangium albatum): SAMN04489726_3184 (A0A1G9VRW7)
